Reaction catalysed:
- dammarenediol-II = (S)-2,3-epoxysqualene + H2O
Rhea reactions: dammarenediol-II = (S)-2,3-epoxysqualene + H2O (RHEA:30855)
Pathways recorded on its proteins:
- Secondary metabolite biosynthesis; terpenoid biosynthesis (1)

Swiss-Prot proteins (1 in 1 organisms):
- Panax ginseng (Korean ginseng): DDS (Q08IT1)

This is EC 4.2.1.125, dammarenediol II synthase.
Other names: 2,3-oxidosqualene (20S)-dammarenediol cyclase; dammarenediol synthase
Class: Lyases (EC 4.-.-.-) > Carbon-oxygen lyases (EC 4.2.-.-) > Hydro-lyases (EC 4.2.1.-)
Comments:
- The reaction occurs in the reverse direction.
